# MEN1 mutation
KEGG variant 4221v1, Homo sapiens
Type: 
Gene: MEN1  menin 1

[Variations]
* mutation L22R; ClinVar: 16677; dbSNP: rs104894256
* mutation E363del; ClinVar: 16685; dbSNP: rs869025185
* mutation W436R; ClinVar: 16686; dbSNP: rs104894259
* mutation R527Ter; ClinVar: 16688; dbSNP: rs104894261

[Networks]
* Cushing syndrome (nt06360)

[Diseases]
* Adrenal carcinoma (H00033)
* Carcinoid (H00034)
* Primary hyperparathyroidism (H00246)
* Multiple endocrine neoplasia syndrome (H00247)
* Pituitary adenomas (H01102)
* Cushing syndrome (H01431)
* Zollinger-Ellison syndrome (H01522)

[References]
* Chandrasekharappa SC et al. Positional cloning of the gene for multiple endocrine neoplasia-type 1. Science 276:404-7 (1997) PMID:9103196
